Telmisartan
Oryctolagus cuniculus, Comparative Toxicogenomics Database, MeSH D000077333

Interactions in context:
- Losartan inhibits the reaction [Telmisartan results in decreased activity of AGTR1 protein] (PMID 8220885)
- Telmisartan binds to and results in decreased activity of AGTR1 protein (PMID 8220885)

Effects on cell and tissue processes:
- Telmisartan inhibits the reaction [AGT protein modified form results in increased vasoconstriction], in Aorta (PMID 8220885)
